Data on one enzyme class from the literature (BRENDA) (part 3 of 6)
Reaction: 3 malonyl-CoA + 4-Coumaroyl-CoA = 4 CoA + naringenin chalcone + 3 CO2

Ki:
- 0.0004 mM for apigenin; Avena sativa [Knogge 1986]
- 0.0207 mM for Kievitone; Phaseolus vulgaris [Whitehead 1983]

IC50:
- 0.067 mM for CoA (wild type enzyme, pH and temperature not specified in the publication); Glycine max [Waki 2024]

KM:
- 0.0001303 mM for 4-coumaroyl-CoA (pH and temperature not specified in the publication); Panicum virgatum [Lewis 2024]
- 0.0006 mM for 4-coumaroyl-CoA; Secale cereale, Fagopyrum esculentum, Daucus carota [Peters 1988, Hrazdina 1986, Hinderer 1985]
- 0.0007 mM for hexanoyl-CoA; Petroselinum crispum [Schuz 1983]
- 0.0008 mM for 4-coumaroyl-CoA (isozyme AI); Spinacia oleracea [Beerhues 1988]
- 0.001 mM for 4-coumaroyl-CoA (isozyme AII); Spinacia oleracea [Beerhues 1988]
- 0.001 mM for feruloyl-CoA; Hordeum vulgare [Christensen 1998]
- 0.001 mM for malonyl-CoA; Fagopyrum esculentum [Hrazdina 1986]
- 0.001121 mM for 4-coumaroyl-CoA (in the presence of chalcone isomerase and chalcone isomerase-like protein, pH and temperature not specified in the publication); Panicum virgatum [Lewis 2024]
- 0.001321 mM for 4-coumaroyl-CoA (in the presence of chalcone isomerase-like protein, pH and temperature not specified in the publication); Panicum virgatum [Lewis 2024]
- 0.0014-0.0015 mM for malonyl-CoA; Secale cereale [Peters 1988]
- 0.00145 mM for caffeoyl-CoA; Secale cereale [Peters 1988]
- 0.0015 mM for 4-coumaroyl-CoA; Avena sativa [Knogge 1986]
- 0.001545 mM for 4-coumaroyl-CoA (in the presence of chalcone isomerase, pH and temperature not specified in the publication); Panicum virgatum [Lewis 2024]
- 0.0016 mM for 4-coumaroyl-CoA; Juglans sp. [Claudot 1992]
- 0.0016 mM for caffeoyl-CoA; Tulipa hybrid cultivar [Sutfeld 1978]
- 0.0017 mM for 4-coumaroyl-CoA; Tulipa hybrid cultivar [Sutfeld 1978]
- 0.0019 mM for malonyl-CoA (isozyme AII); Spinacia oleracea [Beerhues 1988]
- 0.002 mM for 4-coumaroyl-CoA; Hordeum vulgare [Christensen 1998]
- 0.002 mM for malonyl-CoA (isozyme AI); Spinacia oleracea [Beerhues 1988]
- 0.0022 mM for 4-coumaroyl-CoA; Petroselinum crispum [Schuz 1983]
- 0.0023 mM for 4-coumaroyl-CoA; Phaseolus vulgaris [Whitehead 1983]
- 0.0023 mM for 4-coumaroyl-CoA (C169S/Q100E/K180Q triple mutant); Sinapis alba [Tropf 1995]
- 0.0025 mM for 4-coumaroyl-CoA (wild-type enzyme); Sinapis alba [Tropf 1995]
- 0.0025 mM for feruloyl-CoA; Tulipa hybrid cultivar [Sutfeld 1978]
- 0.0026 mM for malonyl-CoA; Juglans sp. [Claudot 1992]
- 0.003 mM for malonyl-CoA; Daucus carota [Hinderer 1985]
- 0.00333 mM for 4-coumaroyl-CoA (mutant enzyme K55A, pH and temperature not specified in the publication); Glycine max [Waki 2024]
- 0.00473 mM for 4-coumaroyl-CoA (in the presence of 0.001 mM chalcone isomerase-like protein CHIL, at pH 7.5 and 30°C); Antirrhinum majus [Waki 2020]
- 0.0049 mM for 4-coumaroyl-CoA (pH 7.0, 35°C, wild-type enzyme); Hypericum androsaemum [Liu 2003]
- 0.00517 mM for 4-coumaroyl-CoA (pH 8.0, 30°C); Scutellaria baicalensis [Abe 2004]
- 0.0054 mM for benzoyl-CoA (pH 7.0, 35°C, mutant enzyme L263M/F265Y/S338G); Hypericum androsaemum [Liu 2003]
- 0.0057 mM for 4-coumaroyl-CoA; Daucus carota [Ozeki 1985]
- 0.0063 mM for malonyl-CoA; Avena sativa [Knogge 1986]
- 0.0068 mM for benzoyl-CoA (pH 7.0, 35°C, wild-type enzyme); Hypericum androsaemum [Liu 2003]
- 0.0077 mM for caffeoyl-CoA; Daucus carota [Hinderer 1985]
- 0.00771 mM for 4-coumaroyl-CoA (wild type enzyme, pH and temperature not specified in the publication); Glycine max [Waki 2024]
- 0.0078 mM for 4-coumaroyl-CoA (pH 7.0, 35°C, mutant enzyme L263M/F265Y/S338G); Hypericum androsaemum [Liu 2003]
- 0.008 mM for isovaleryl-CoA; Humulus lupulus [Novak 2006]
- 0.0099 mM for malonyl-CoA (pH 7.0, 35°C, mutant enzyme L263M/F265Y/S338G); Hypericum androsaemum [Liu 2003]
- 0.0108 mM for malonyl-CoA (pH 7.0, 35°C, wild-type enzyme); Hypericum androsaemum [Liu 2003]
- 0.011 mM for decanoyl-CoA (pH 8.0, 30°C); Scutellaria baicalensis [Abe 2004]
- 0.012 mM for 4-coumaroyl-CoA (mutant enzyme K268A, pH and temperature not specified in the publication); Glycine max [Waki 2024]
- 0.0122 mM for octanoyl-CoA (pH 8.0, 30°C); Scutellaria baicalensis [Abe 2004]
- 0.0128 mM for malonyl-CoA (pH 7.0, 37°C); Malus domestica [Stewart 2017]
- 0.0136 mM for 4-coumaroyl-CoA (wild type enzyme, at pH 8.0, temperature not specified in the publication); Polygonum cuspidatum [Shen 2016]
- 0.0142 mM for 4-coumaroyl-CoA (mutant enzyme R105Q, at pH 8.0, temperature not specified in the publication); Polygonum cuspidatum [Shen 2016]
- 0.0149 mM for isobutyryl-CoA; Humulus lupulus [Novak 2006]
- 0.01642 mM for 4-coumaroyl-CoA (at pH 7.5 and 40°C); Rubus idaeus [Guo 2017]
- 0.01642 mM for 4-coumaroyl-CoA (pH 7.5, 35°C); Rubus idaeus [Guo 2017]
- 0.017 mM for NADPH; Glycine max [Welle 1988]
- 0.0179 mM for 4-coumaroyl-CoA (pH 7.0, 37°C); Malus domestica [Stewart 2017]
- 0.018 mM for malonyl-CoA; Daucus carota [Ozeki 1985]
- 0.0198 mM for 4-coumaroyl-CoA (mutant enzyme Q82P/C198F, at pH 8.0, temperature not specified in the publication); Polygonum cuspidatum [Shen 2016]
- 0.0213 mM for 4-coumaroyl-CoA (mutant enzyme Q82P, at pH 8.0, temperature not specified in the publication); Polygonum cuspidatum [Shen 2016]
- 0.0214 mM for malonyl-CoA; Phaseolus vulgaris [Whitehead 1983]
- 0.02283 mM for malonyl-CoA (at pH 7.5 and 40°C); Rubus idaeus [Guo 2017]
- 0.0245 mM for hexanoyl-CoA (pH 8.0, 30°C); Scutellaria baicalensis [Abe 2004]
- 0.02764 mM for 4-coumaroyl-CoA (isoform CHS8, at pH 7.2 and 30°C); Oryza sativa Japonica Group [Park 2020]
- 0.0308 mM for malonyl-CoA (wild type enzyme, at pH 8.0, temperature not specified in the publication); Polygonum cuspidatum [Shen 2016]
- 0.0361 mM for 4-coumaroyl-CoA; Scutellaria baicalensis [Morita 2000]
- 0.0374 mM for malonyl-CoA (mutant enzyme R105Q, at pH 8.0, temperature not specified in the publication); Polygonum cuspidatum [Shen 2016]
- 0.0397 mM for malonyl-CoA (mutant enzyme Q82P/C198F, at pH 8.0, temperature not specified in the publication); Polygonum cuspidatum [Shen 2016]
- 0.0409 mM for 4-coumaroyl-CoA; Humulus lupulus [Novak 2006]
- 0.04544 mM for 4-coumaroyl-CoA (isoform CHS24, at pH 7.2 and 30°C); Oryza sativa Japonica Group [Park 2020]
- 0.04742 mM for malonyl-CoA (isoform CHS24, at pH 7.2 and 30°C); Oryza sativa Japonica Group [Park 2020]
- 0.048 mM for p-Coumaroyl-CoA (37°C, pH 7.2); Physcomitrium patens [Jiang 2006]
- 0.0497 mM for 4-coumaroyl-CoA (in the absence of chalcone isomerase-like protein CHIL, at pH 7.5 and 30°C); Antirrhinum majus [Waki 2020]
- 0.0579 mM for malonyl-CoA (mutant enzyme Q82P, at pH 8.0, temperature not specified in the publication); Polygonum cuspidatum [Shen 2016]
- 0.05938 mM for malonyl-CoA (isoform CHS8, at pH 7.2 and 30°C); Oryza sativa Japonica Group [Park 2020]
- 0.2283 mM for malonyl-CoA (pH 9.5, 35°C); Rubus idaeus [Guo 2017]
- 35 mM for malonyl-CoA (37°C, pH 7.2); Physcomitrium patens [Jiang 2006]

kcat:
- 0.000248 s-1 for 4-coumaroyl-CoA (isoform CHS8, at pH 7.2 and 30°C); Oryza sativa Japonica Group [Park 2020]
- 0.000862 s-1 for 4-coumaroyl-CoA (isoform CHS24, at pH 7.2 and 30°C); Oryza sativa Japonica Group [Park 2020]
- 0.00695 s-1 for 4-coumaroyl-CoA (pH and temperature not specified in the publication); Panicum virgatum [Lewis 2024]
- 0.007 s-1 for 4-coumaroyl-CoA (pH 7.0, 35°C, mutant enzyme L263M/F265Y/S338G); Hypericum androsaemum [Liu 2003]
- 0.0113 s-1 for benzoyl-CoA (pH 7.0, 35°C, wild-type enzyme); Hypericum androsaemum [Liu 2003]
- 0.0156 s-1 for benzoyl-CoA (pH 7.0, 35°C, mutant enzyme L263M/F265Y/S338G); Hypericum androsaemum [Liu 2003]
- 0.0167 s-1 for 4-coumaroyl-CoA (pH 8.0, 30°C); Scutellaria baicalensis [Abe 2004]
- 0.02 s-1 for 4-coumaroyl-CoA (pH 7.0, 37°C); Malus domestica [Stewart 2017]
- 0.0202 s-1 for 4-coumaroyl-CoA (pH 7.0, 37°C); Malus domestica [Stewart 2017]
- 0.021 s-1 for 4-coumaroyl-CoA; Scutellaria baicalensis [Morita 2000]
- 0.038 s-1 for malonyl-CoA (mutant enzyme Q82P, at pH 8.0, temperature not specified in the publication); Polygonum cuspidatum [Shen 2016]
- 0.042 s-1 for 4-coumaroyl-CoA (pH 7.0, 35°C, wild-type enzyme); Hypericum androsaemum [Liu 2003]
- 0.044 s-1 for decanoyl-CoA (pH 8.0, 30°C); Scutellaria baicalensis [Abe 2004]
- 0.045 s-1 for 4-coumaroyl-CoA (at pH 7.5 and 40°C); Rubus idaeus [Guo 2017]
- 0.045 s-1 for 4-coumaroyl-CoA (pH 9.5, 35°C); Rubus idaeus [Guo 2017]
- 0.05 s-1 for 4-coumaroyl-CoA (mutant enzyme Q82P, at pH 8.0, temperature not specified in the publication); Polygonum cuspidatum [Shen 2016]
- 0.0505 s-1 for 4-coumaroyl-CoA (in the presence of chalcone isomerase-like protein, pH and temperature not specified in the publication); Panicum virgatum [Lewis 2024]
- 0.0517 s-1 for 4-coumaroyl-CoA (mutant enzyme K268A, pH and temperature not specified in the publication); Glycine max [Waki 2024]
- 0.055 s-1 for malonyl-CoA (mutant enzyme Q82P/C198F, at pH 8.0, temperature not specified in the publication); Polygonum cuspidatum [Shen 2016]
- 0.0617 s-1 for 4-coumaroyl-CoA (wild type enzyme, pH and temperature not specified in the publication); Glycine max [Waki 2024]
- 0.063 s-1 for malonyl-CoA (mutant enzyme R105Q, at pH 8.0, temperature not specified in the publication); Polygonum cuspidatum [Shen 2016]
- 0.066 s-1 for octanoyl-CoA (pH 8.0, 30°C); Scutellaria baicalensis [Abe 2004]
- 0.071 s-1 for malonyl-CoA (at pH 7.5 and 40°C); Rubus idaeus [Guo 2017]
- 0.071 s-1 for malonyl-CoA (pH 9.5, 35°C); Rubus idaeus [Guo 2017]
- 0.082 s-1 for malonyl-CoA (wild type enzyme, at pH 8.0, temperature not specified in the publication); Polygonum cuspidatum [Shen 2016]
- 0.085 s-1 for 4-coumaroyl-CoA (mutant enzyme Q82P/C198F, at pH 8.0, temperature not specified in the publication); Polygonum cuspidatum [Shen 2016]
- 0.087 s-1 for 4-coumaroyl-CoA (in the presence of 0.001 mM chalcone isomerase-like protein CHIL, at pH 7.5 and 30°C); Antirrhinum majus [Waki 2020]
- 0.109 s-1 for 4-coumaroyl-CoA (mutant enzyme K55A, pH and temperature not specified in the publication); Glycine max [Waki 2024]
- 0.11 s-1 for 4-coumaroyl-CoA (wild type enzyme, at pH 8.0, temperature not specified in the publication); Polygonum cuspidatum [Shen 2016]
- 0.14 s-1 for malonyl-CoA (in the presence of 0.001 mM chalcone isomerase-like protein CHIL, at pH 7.5 and 30°C); Antirrhinum majus [Waki 2020]
- 0.147 s-1 for hexanoyl-CoA (pH 8.0, 30°C); Scutellaria baicalensis [Abe 2004]
- 0.175 s-1 for 4-coumaroyl-CoA (in the presence of chalcone isomerase, pH and temperature not specified in the publication); Panicum virgatum [Lewis 2024]
- 0.178 s-1 for 4-coumaroyl-CoA (mutant enzyme R105Q, at pH 8.0, temperature not specified in the publication); Polygonum cuspidatum [Shen 2016]
- 0.59 s-1 for malonyl-CoA (in the absence of chalcone isomerase-like protein CHIL, at pH 7.5 and 30°C); Antirrhinum majus [Waki 2020]
- 1.27 s-1 for 4-coumaroyl-CoA (in the absence of chalcone isomerase-like protein CHIL, at pH 7.5 and 30°C); Antirrhinum majus [Waki 2020]
- 3.04 s-1 for 4-coumaroyl-CoA (in the presence of chalcone isomerase and chalcone isomerase-like protein, pH and temperature not specified in the publication); Panicum virgatum [Lewis 2024]

kcat/KM:
- 0.009 mM-1 s-1 for 4-coumaroyl-CoA (isoform CHS8, at pH 7.2 and 30°C); Oryza sativa Japonica Group [Park 2020]
- 0.019 mM-1 s-1 for 4-coumaroyl-CoA (isoform CHS24, at pH 7.2 and 30°C); Oryza sativa Japonica Group [Park 2020]
- 0.66 mM-1 s-1 for malonyl-CoA (mutant enzyme Q82P, at pH 8.0, temperature not specified in the publication); Polygonum cuspidatum [Shen 2016]
- 1.1 mM-1 s-1 for 4-coumaroyl-CoA (pH 7.0, 37°C); Malus domestica [Stewart 2017]
- 1.117 mM-1 s-1 for benzoyl-CoA (pH 7.0, 37°C); Malus domestica [Stewart 2017]
- 1.39 mM-1 s-1 for malonyl-CoA (mutant enzyme Q82P/C198F, at pH 8.0, temperature not specified in the publication); Polygonum cuspidatum [Shen 2016]
- 1.69 mM-1 s-1 for malonyl-CoA (mutant enzyme R105Q, at pH 8.0, temperature not specified in the publication); Polygonum cuspidatum [Shen 2016]
- 10 mM-1 s-1 for hexanoyl-CoA (isoform CHS1, pH and temperature not specified in the publication); Rheum australe [Pandith 2019]
- 113.3 mM-1 s-1 for 4-coumaroyl-CoA (in the presence of chalcone isomerase, pH and temperature not specified in the publication); Panicum virgatum [Lewis 2024]
- 12.56 mM-1 s-1 for 4-coumaroyl-CoA (mutant enzyme R105Q, at pH 8.0, temperature not specified in the publication); Polygonum cuspidatum [Shen 2016]
- 1240 mM-1 s-1 for acetyl-CoA (isoform CHS2, pH and temperature not specified in the publication); Rheum australe [Pandith 2019]
- 170 mM-1 s-1 for 4-coumaroyl-CoA (isoform CHS2, pH and temperature not specified in the publication); Rheum australe [Pandith 2019]
- 18.5 mM-1 s-1 for 4-coumaroyl-CoA (in the presence of 0.001 mM chalcone isomerase-like protein CHIL, at pH 7.5 and 30°C); Antirrhinum majus [Waki 2020]
- 2.5 mM-1 s-1 for 4-coumaroyl-CoA (mutant enzyme Q82P, at pH 8.0, temperature not specified in the publication); Polygonum cuspidatum [Shen 2016]
- 2.65 mM-1 s-1 for malonyl-CoA (wild type enzyme, at pH 8.0, temperature not specified in the publication); Polygonum cuspidatum [Shen 2016]
- 2.742 mM-1 s-1 for 4-coumaroyl-CoA (at pH 7.5 and 40°C); Rubus idaeus [Guo 2017]
- 2.742 mM-1 s-1 for 4-coumaroyl-CoA (pH 9.5, 35°C); Rubus idaeus [Guo 2017]
- 20 mM-1 s-1 for 4-coumaroyl-CoA (mutant enzyme R58A, pH and temperature not specified in the publication); Glycine max [Waki 2024]
- 25.7 mM-1 s-1 for 4-coumaroyl-CoA (in the absence of chalcone isomerase-like protein CHIL, at pH 7.5 and 30°C); Antirrhinum majus [Waki 2020]
- 2711 mM-1 s-1 for 4-coumaroyl-CoA (in the presence of chalcone isomerase and chalcone isomerase-like protein, pH and temperature not specified in the publication); Panicum virgatum [Lewis 2024]
- 3.122 mM-1 s-1 for malonyl-CoA (at pH 7.5 and 40°C); Rubus idaeus [Guo 2017]
- 3.122 mM-1 s-1 for malonyl-CoA (pH 9.5, 35°C); Rubus idaeus [Guo 2017]
- 30 mM-1 s-1 for octanoyl-CoA (isoform CHS1, pH and temperature not specified in the publication); Rheum australe [Pandith 2019]
- 300 mM-1 s-1 for hexanoyl-CoA (isoform CHS2, pH and temperature not specified in the publication); Rheum australe [Pandith 2019]
- 33 mM-1 s-1 for 4-coumaroyl-CoA (mutant enzyme K55A, pH and temperature not specified in the publication); Glycine max [Waki 2024]
- 38.2 mM-1 s-1 for 4-coumaroyl-CoA (in the presence of chalcone isomerase-like protein, pH and temperature not specified in the publication); Panicum virgatum [Lewis 2024]
- 4.29 mM-1 s-1 for 4-coumaroyl-CoA (mutant enzyme Q82P/C198F, at pH 8.0, temperature not specified in the publication); Polygonum cuspidatum [Shen 2016]
- 4.3 mM-1 s-1 for 4-coumaroyl-CoA (mutant enzyme K268A, pH and temperature not specified in the publication); Glycine max [Waki 2024]
- 50 mM-1 s-1 for acetyl-CoA (isoform CHS1, pH and temperature not specified in the publication); Rheum australe [Pandith 2019]
- 50 mM-1 s-1 for butyryl-CoA (isoform CHS1, pH and temperature not specified in the publication); Rheum australe [Pandith 2019]
- 53.3 mM-1 s-1 for 4-coumaroyl-CoA (pH and temperature not specified in the publication); Panicum virgatum [Lewis 2024]
- 580 mM-1 s-1 for octanoyl-CoA (isoform CHS2, pH and temperature not specified in the publication); Rheum australe [Pandith 2019]
- 787 mM-1 s-1 for 4-coumaroyl-CoA (isoform CHS1, pH and temperature not specified in the publication); Rheum australe [Pandith 2019]
- 8 mM-1 s-1 for 4-coumaroyl-CoA (wild type enzyme, pH and temperature not specified in the publication); Glycine max [Waki 2024]
- 8.21 mM-1 s-1 for 4-coumaroyl-CoA (wild type enzyme, at pH 8.0, temperature not specified in the publication); Polygonum cuspidatum [Shen 2016]
- 990 mM-1 s-1 for butyryl-CoA (isoform CHS2, pH and temperature not specified in the publication); Rheum australe [Pandith 2019]

Specific activity:
- 0.00083 µmol/min/mg; Xanthisma gracile [Saleh 1978]
- 0.00176 µmol/min/mg; Phaseolus vulgaris [Whitehead 1983]
- 0.0064 µmol/min/mg; Secale cereale [Peters 1988]
- 0.0085 µmol/min/mg; Glycine max [Welle 1987]
- 0.00918 µmol/min/mg; Avena sativa [Knogge 1986]
- 0.0161 µmol/min/mg; Petroselinum crispum [Kreuzaler 1979]
- 0.0188 µmol/min/mg; Daucus carota [Ozeki 1985]
- 0.162 µmol/min/mg; Daucus carota [Hinderer 1985]

Function:
- evolution (crystal structures of biphenyl synthase from Malus domestica and benzophenone synthase from Hypericum androsaemum are compared with the structure of an archetypal type III polyketide synthase - chalcone synthase from Malus domestica. The results illuminate structural determinants of benzoic acid-specific type III PKSs and expand the understanding of the evolution of specialized metabolic pathways in plants); Malus domestica [Stewart 2017]
- metabolism (chalcone synthase is an entrance enzyme of flavonoid metabolism and a critical point to regulation of biosynthesis of different flavonoid compounds that directly contribute to color and monthfeel of grape and wine); Vitis vinifera [Tian 2008]
- metabolism (chalcone synthase is involved in the biosynthesis of anthocyanin); Citrus sinensis [Lu 2009]
- metabolism (chalcone synthase is the key enzyme of flavonoid biosynthesis pathway); Brassica rapa subsp. chinensis [Jiang 2008]
- metabolism (chalcone synthase the first enzyme in the flavonoid pathway); Vaccinium myrtillus [Jaakola 2008]
- metabolism (the enzyme catalyzes the initial step of the phenylpropanoid pathway); Rheum australe [Pandith 2019]
- metabolism (the enzyme is involved in anthocyanin biosynthesis); Viola x wittrockiana [Li 2014]
- metabolism (the enzyme participates in sporopollenin biosynthesis and exine formation within the locule); Gerbera hybrid cultivar [Kontturi 2017]
- metabolism (the enzyme plays an essential role in flavonoid biosynthesis); Syringa oblata [Wang 2017]
- physiological function (chalcone synthase expression in flowers shows significant correlation to the accumulation patterns of anthocyanin during flower development. Its ectopic overexpression in Arabidopsis thaliana tt4 mutants fully restors the pigmentation phenotype of the seed coats, cotyledons and hypocotyls, while transgenic Petunia hybrida expressing CHS1 shows flower color alteration from white to pink); Freesia hybrid cultivar [Sun 2015]
- physiological function (chalcone synthase is involved in control of flavonoid biosynthesis and in promoting rhizogenesis in walnut microshoots); Juglans regia [Cheniany 2012]
- physiological function (chalcone synthase is the first enzyme in flavonoid biosynthesis pathway, and is responsible for establishing the C15 skeleton of flavonoid compounds as well as being correlated with anthocyanin synthesis in several plants); Vitis vinifera [Tian 2008]
- physiological function (ectopic expression of CHS in Marchantia paleacea callus raises the content of the total flavonoids); Plagiochasma appendiculatum [Yu 2015]
- physiological function (isoform CHS24 acts as the main chalcone isomerase isozyme and both isoforms CHS24 and CHS8 redundantly contribute to the UV-induced production of sakuranetin in rice leaves); Oryza sativa Japonica Group [Park 2020]
- physiological function (part of flavonoid biosynthetic pathway); Rhododendron x pulchrum [Nakatsuka 2008]
- physiological function (the enzyme plays an important role in biosynthesis of flavonoids); Punica granatum [Kaur 2020]

Expression:
- no change in the expression of CHS gene after leaf wounding treatment, overview; Vaccinium myrtillus [Jaakola 2008]
- the mRNA expression of isoform CHS088 is not influenced by 20% (w/v) polyethylene glycol or 0.05 mM methyl jasmonate treatment; Pohlia nutans [Yao 2019]
- the mRNA expression of isoform CHS768 is not influenced by abscisic acid treatment (0.05 mM for 1 h); Pohlia nutans [Yao 2019]
- down-regulated (ability and effectiveness of four different viral suppressor proteins, i.e. the p38 protein of Turnip Crinkle Virus, the p25 protein of Potato Virus X, the 2b proteins of Cucumber Mosaic Virus and Tomato Aspermy Virus, that interfere with posttranscriptional gene silencing of the endogenous chalcone synthase gene in Arabidopsis thaliana when the silencing trigger and the viral suppressor protein are expressed from the same transgene locus. The silencing trigger consists of an inverted-repeat transgene construct that induces PTGS of the endogenous Arabidopsis thaliana CHS gene with high efficiency, overview); Arabidopsis thaliana [Johansen 2008]
- down-regulated (decrease at flowering); Rhododendron x pulchrum [Nakatsuka 2008]
- down-regulated (isoform CHS8 expression is markedly increased in the chs24 mutant under UV stress conditions compared to that in the wild type); Oryza sativa Japonica Group [Park 2020]
- down-regulated (overexpression of the nuclear-localized protein MOS9 results in a reduction of enzyme transcript levels); Arabidopsis thaliana [Watkinson 2018]
- down-regulated (the enzyme expression of isoform CHS06 is decreased in response to salicylic acid treatment); Zea mays [Han 2016]
- down-regulated (the mRNA expression of isoform CHS088 is decreased about 0.6fold by cold treatment (4°C for 3 h) or NaCl treatment (200 mM for 6 h). The mRNA expression of isoform CHS088 is decreased about 0.75fold by abscisic acid treatment (0.05 mM for 1 h)); Pohlia nutans [Yao 2019]
- down-regulated (the mRNA expression of isoform CHS444 is decreased about 0.3fold by cold treatment (4°C for 3 h) or 0.5fold by NaCl treatment (200 mM for 6 h). The mRNA expression of isoform CHS444 is decreased about 0.75fold by abscisic acid treatment (0.05 mM for 1 h)); Pohlia nutans [Yao 2019]
- down-regulated (the mRNA expression of isoform CHS768 is decreased about 0.6fold by cold treatment (4°C for 3 h) or NaCl treatment (200 mM for 6 h)); Pohlia nutans [Yao 2019]
- down-regulated (upon infection with hop stunt viroid, expression of chalcone synthase decreases up to 40fold with concomittant decrease in the expression of HlbHLH2 and an increase in the expression of HlMyb3 encoding transcription factors that form a ternary complex with WDR1 for CHS_H1 promoter activation); Humulus lupulus [Fuessy 2013]
- up-regulated (after 3.5-7 days of UV-B irradiation, the accumulation of enzyme transcript is higher in the treated group compared to non-irradiated plants); Deschampsia antarctica [Cuadra 2020]
- up-regulated (cold-stress treatment, 4°C for 24 h); Camellia sinensis [Wang 2009]
- up-regulated (enzyme expression is induced in response to Verticillium dahliae infection); Arabidopsis thaliana, Gossypium hirsutum [Lei 2018]
- up-regulated (increase in transcript level of PgF3H with respect to the growth of the fruits); Punica granatum [Kaur 2020]
- up-regulated (increased gene expression upon treatment with methyl jasmonate, salcylic acid and abscisisc acid); Plagiochasma appendiculatum [Yu 2015]
- up-regulated (nitric oxide is responsible for the up-regulation of the enzyme expression during wound stress. Relative expression of the enzyme increases by 2fold in wounded plants upon treatment with nitric oxide and jasmonic acid); Zingiber officinale [Girija 2017]
- up-regulated (the enzyme expression increases during flowering); Grewia asiatica [Wani 2017]
- up-regulated (the enzyme expression increases gradually with the development of fruit); Phyllanthus emblica [Singh 2019]
- up-regulated (the enzyme expression level gradually increases with flower development and reaches a maximum at the early flowering stage); Syringa oblata [Wang 2017]
- up-regulated (the enzyme expression of isoforms CHS01, CHS02, CHS03, CHS05, CHS07, CHS08, CHS12, CHS13 and CHS14 is increased in response to salicylic acid treatment); Zea mays [Han 2016]
- up-regulated (the mRNA expression of isoform CHS088 is increased about 2.5fold by UV exposure for 6 h); Pohlia nutans [Yao 2019]
- up-regulated (the mRNA expression of isoform CHS444 is increased about 3fold by UV exposure for 6 h. The mRNA expression of isoform CHS444 is increased about 1.5fold by 20% (w/v) polyethylene glycol treatment for 6 h. The mRNA expression of isoform CHS444 is increased about 3.5fold by 0.05 mM methyl jasmonate treatment for 1 h); Pohlia nutans [Yao 2019]
- up-regulated (the mRNA expression of isoform CHS768 is increased about 3.5fold by UV exposure for 6 h. The mRNA expression of isoform CHS768 is increased about 2.5fold by 20% (w/v) polyethylene glycol treatment for 6 h); Pohlia nutans [Yao 2019]
- up-regulated (the maximum accumulation of the enzyme protein and gene transcript in berry skins occurs at early stage (20 days after full bloom)); Vitis vinifera [Wang 2016]

Enzyme: EC 2.3.1.74: naringenin-chalcone synthase.

References:
[Welle 1988] Welle, R.; Grisebach, H. Isolation of a novel NADPH-dependent reductase which coacts with chalcone synthase in the biosynthesis of 6'-deoxychalcone (1988), FEBS Lett., 236, 221-225.
[Kreuzaler 1979] Kreuzaler, F.; Ragg, H.; Heller, W.; Tesch, R.; Witt, I.; Hammer, D.; Hahlbrock, K. Flavanone synthase from Petroselinum hortense. Molecular weight, subunit composition, size of messenger RNA, and absence of pantetheinyl residue (1979), Eur. J. Biochem., 99, 89-96.
[Claudot 1992] Claudot, A.C.; Drouet, A. Preparation and assay of chalcone synthase from walnut tree tissue (1992), Phytochemistry, 31, 3377-3380.
[Peters 1988] Peters, A.; Schneider-Poetsch, H.A.W.; Schwarz, H.; Weissenböck, G. Biochemical and immunological characterization of chalcone synthase from rye leaves (1988), J. Plant Physiol., 133, 178-182.
[Beerhues 1988] Beerhues, L.; Wiermann, R. Chalcone synthases from spinach (Spinacia oleracea L.). I. Purification, peptide patterns, and immunological properties of different forms (1988), Planta, 173, 532-543.
[Welle 1987] Welle, R.; Grisebach, H. Purification and properties of chalcone synthase from cell suspension cultures of soybean (1987), Z. Naturforsch. C, 42c, 1200-1206.
[Hrazdina 1986] Hrazdina, G.; Lifson, E.; Weeden, N.F. Isolation and characterization of buckwheat (Fagopyrum esculentum M.) chalcone synthase and its polyclonal antibodies (1986), Arch. Biochem. Biophys., 247, 414-419.
[Knogge 1986] Knogge, W.; Schmelzer, E.; Weissenböck, G. The role of chalcone synthase in the regulation of flavonoid biosynthesis in developing oat primary leaves (1986), Arch. Biochem. Biophys., 250, 364-372.
[Hinderer 1985] Hinderer, W.; Seitz, H.U. Chalcone synthase from cell suspension cultures of Daucus carota L (1985), Arch. Biochem. Biophys., 240, 265-272.
[Ozeki 1985] Ozeki, Y.; Sakano, K.; Komamine, A.; Tanaka, Y.; Noguchi, H.; Sankawa, U.; Suzuki, T. Purification and some properties of chalcone synthase from a carrot suspension culture induced for anthocyanin synthesis and preparation of its specific antiserum (1985), J. Biochem., 98, 9-17.
[Whitehead 1983] Whitehead, I.M.; Dixon, R.A. Chalcone synthase from cell suspension cultures of phaseolus vulgaris L. (1983), Biochim. Biophys. Acta, 747, 298-303.
[Schuz 1983] Schuz, R.; Heller, W.; Hahlbrock, K. Substrate specificity of chalcone synthase from Petroselinum hortense. Formation of phloroglucinol derivatives from aliphatic substrates (1983), J. Biol. Chem., 258, 6730-6734.
[Saleh 1978] Saleh, N.A.M.; Fritsch, H.; Kreuzaler, F.; Grisebach, H. Flavanone synthase from cell suspension cultures of Haplopappus gracilis and comparison with the synthase from parsely (1978), Phytochemistry, 17, 183-186.
[Sutfeld 1978] Sutfeld, R.; Kehrel, B.; Wiermann, R. Characterization and development and localization of Flavanone synthase in tulip anthers (1978), Z. Naturforsch. C, 33c, 841-846.
[Christensen 1998] Christensen, A.B.; Gregersen, P.L.; Schroder, J.; Collinge, D.B. A chalcone synthase with an unusual substrate preference is expressed in barley leaves in response to UV light and pathogen attack (1998), Plant Mol. Biol., 37, 849-857.
[Morita 2000] Morita, H.; Takahashi, Y.; Noguchi, H.; Abe, I. Enzymatic Formation of Unnatural Aromatic Polyketides by Chalcone Synthase (2000), Biochem. Biophys. Res. Commun., 279, 190-195.
[Tropf 1995] Tropf, S.; Kaercher, B.; Schroeder, G.; Schroeder, J. Reaction mechanisms of homodimeric plant polyketide synthases (stilbene and chalcone synthase). A single active site for the condensing reaction is sufficient for synthesis of stilbenes, chalcones, and 6'-deoxychalcones (1995), J. Biol. Chem., 270, 7922-7928.
[Liu 2003] Liu, B.; Falkenstein-Paul, H.; Schmidt, W.; Beerhues, L. Benzophenone synthase and chalcone synthase from Hypericum androsaemum cell cultures: cDNA cloning, functional expression, and site-directed mutagenesis of two polyketide synthases (2003), Plant J., 34, 847-855.
[Abe 2004] Abe, I.; Watanabe, T.; Noguchi, H. Enzymatic formation of long-chain polyketide pyrones by plant type III polyketide synthases (2004), Phytochemistry, 65, 2447-2453.
[Novak 2006] Novak, P.; Krofta, K.; Matousek, J. Chalcone synthase homologues from Humulus lupulus: some enzymatic properties and expression (2006), Biol. Plant., 50, 48-54.
[Jiang 2006] Jiang, C.; Schommer, C.K.; Kim, S.Y.; Suh, D.Y. Cloning and characterization of chalcone synthase from the moss, Physcomitrella patens (2006), Phytochemistry, 67, 2531-2540.
[Wang 2009] Wang, L.; Li, X.; Zhao, Q.; Jing, S.; Chen, S.; Yuan, H. Identification of genes induced in response to low-temperature treatment in tea leaves (2009), Plant Mol. Biol. Rep., 27, 257-265.
[Nakatsuka 2008] Nakatsuka, A.; Mizuta, D.; Kii, Y.; Miyajima, I.; Kobayashi, N. Isolation and expression analysis of flavonoid biosynthesis genes in evergreen azalea (2008), Sci. Hortic., 118, 314-320.
[Jaakola 2008] Jaakola, L.; Koskimäki, J.; Riihinen, K.; Tolvanen, A.; Hohtola, A. Effect of wounding on chalcone synthase and pathogenesis related PR-10 gene expression and content of phenolic compounds in bilberry leaves (2008), Biol. Plant., 52, 391-395.
[Jiang 2008] Jiang, M.; Cao, J. Sequence variation of chalcone synthase gene in a spontaneous white-flower mutant of Chinese cabbage-pak-choi (2008), Mol. Biol. Rep., 35, 507-512.
[Lu 2009] Lu, X.; Zhou, W.; Gao, F. Cloning, characterization and localization of CHS gene from blood orange, Citrus sinensis (L.) Osbeck cv. Ruby (2009), Mol. Biol. Rep., 36, 1983-1990.
[Johansen 2008] Johansen, W.; Wilson, R.C. Viral suppressor proteins show varying abilities and effectiveness to suppress transgene-induced post-transcriptional gene silencing of endogenous chalcone synthase in transgenic Arabidopsis (2008), Plant Cell Rep., 27, 911-921.
[Tian 2008] Tian, L.; Wan, S.; Pan, Q.; Zheng, Y.; Huang, W. A novel plastid localization of chalcone synthase in developing grape berry (2008), Plant Sci., 175, 431-436.
[Cheniany 2012] Cheniany, M.; Ebrahimzadeh, H.; Masoudi-nejad, A. Expression of chalcone synthase influences flavonoid content and frequency of rhizogenesis in microshoots of Juglans regia L (2012), Plant Cell, 109, 51-59.
[Fuessy 2013] Fuessy, Z.; Patzak, J.; Stehlik, J.; Matousek, J. Imbalance in expression of hop (Humulus lupulus) chalcone synthase H1 and its regulators during hop stunt viroid pathogenesis (2013), J. Plant Physiol., 170, 688-695.
[Yu 2015] Yu, H.N.; Wang, L.; Sun, B.; Gao, S.; Cheng, A.X.; Lou, H.X. Functional characterization of a chalcone synthase from the liverwort Plagiochasma appendiculatum (2015), Plant Cell Rep., 34, 233-245.
[Sun 2015] Sun, W.; Meng, X.; Liang, L.; Jiang, W.; Huang, Y.; He, J.; Hu, H.; Almqvist, J.; Gao, X.; Wang, L. Molecular and biochemical analysis of chalcone synthase from Freesia hybrid in flavonoid biosynthetic pathway (2015), PLoS ONE, 10, e0119054.
[Li 2014] Li, Q.; Wang, J.; Sun, H.Y.; Shang, X. Flower color patterning in pansy (Viola x wittrockiana Gams.) is caused by the differential expression of three genes from the anthocyanin pathway in acyanic and cyanic flower areas (2014), Plant Physiol. Biochem., 84, 134-141 .
[Stewart 2017] Stewart, C.; Woods, K.; Macias, G.; Allan, A.C.; Hellens, R.P.; Noel, J.P. Molecular architectures of benzoic acid-specific type III polyketide synthases (2017), Acta Crystallogr. Sect. D, 73, 1007-1019 .
[Yao 2019] Yao, X.; Wang, T.; Wang, H.; Liu, H.; Liu, S.; Zhao, Q.; Chen, K.; Zhang, P. Identification, characterization and expression analysis of the chalcone synthase family in the Antarctic moss Pohlia nutans (2019), Antarct. Sci., 31, 23-33 .
[Lei 2018] Lei, K.; Zhang, L.; Du, X.; An, Y.; Chang, G.; An, G. A chalcone synthase controls the verticillium disease resistance response in both Arabidopsis thaliana and cotton (2018), Eur. J. Plant Pathol., 152, 769-781 .
[Shen 2016] Shen, Y.; Li, X.; Chai, T.; Wang, H. Outer-sphere residues influence the catalytic activity of a chalcone synthase from Polygonum cuspidatum (2016), FEBS Open Bio, 6, 610-618 .
[Wang 2017] Wang, Y.; Dou, Y.; Wang, R.; Guan, X.; Hu, Z.; Zheng, J. Molecular characterization and functional analysis of chalcone synthase from Syringa oblata Lindl. in the flavonoid biosynthetic pathway (2017), Gene, 635, 16-23 .
[Han 2016] Han, Y.; Ding, T.; Su, B.; Jiang, H. Genome-wide identification, characterization and expression analysis of the chalcone synthase family in maize (2016), Int. J. Mol. Sci., 17, 161 .
[Guo 2017] Guo, H.; Yang, Y.; Ma, Y.; Liu, W.; Feng, J.; Luo, Z.; Lu, H.; Liu, C.; Yang, M.; Wang, Y.; Ma, L. A bifunctional type III polyketide synthase from raspberry (Rubus idaeus L.) with both chalcone synthase and benzalacetone synthase activity (2017), J. Plant Biochem. Biotechnol., 26, 80-90 .
[Singh 2019] Singh, K.; Kumar, A.; Kajal, M.; Singh, B. Characterization and expression analysis of chalcone synthase and chalcone isomerase genes in Phyllanthus emblica (L.) (2019), J. Plant Biochem. Biotechnol., 28, 105-113 .
[Waki 2020] Waki, T.; Mameda, R.; Nakano, T.; Yamada, S.; Terashita, M.; Ito, K.; Tenma, N.; Li, Y.; Fujino, N.; Uno, K.; Yamashita, S.; Aoki, Y.; Denessiouk, K.; Kawai, Y.; Sugawara, S.; Saito, K.; Yonekura-Sakakibara, K.; Morita, Y.; Hoshino, A.; Takahashi, S.; Nakayama, T. A conserved strategy of chalcone isomerase-like protein to rectify promiscuous chalcone synthase specificity (2020), Nat. Commun., 11, 870 .
[Watkinson 2018] Watkinson, J.I.; Bowerman, P.A.; Crosby, K.C.; Hildreth, S.B.; Helm, R.F.; Winkel, B.S.J. Identification of MOS9 as an interaction partner for chalcone synthase in the nucleus (2018), PeerJ, 6, e5598 .
[Kontturi 2017] Kontturi, J.; Osama, R.; Deng, X.; Bashandy, H.; Albert, V.A.; Teeri, T.H. Functional characterization and expression of GASCL1 and GASCL2, two anther-specific chalcone synthase like enzymes from Gerbera hybrida (2017), Phytochemistry, 134, 38-45 .
[Cuadra 2020] Cuadra, P.; Guajardo, J.; Carrasco-Orellana, C.; Stappung, Y.; Fajardo, V.; Herrera, R. Differential expression after UV-B radiation and characterization of chalcone synthase from the Patagonian hairgrass Deschampsia antarctica (2020), Phytochemistry, 169, 112179 .
[Girija 2017] Girija, A.; Devakumar, L.; Vijayanathan, M.; Vasudevan, S. Nitric oxide as a bioactive molecule in the regulation of chalcone synthase during jasmonic acid mediated defense signaling in ginger (2017), Plant Cell Tissue Organ Cult., 128, 715-721 .
[Wang 2016] Wang, H.; Wang, W.; Zhan, J.; Yan, A.; Sun, L.; Zhang, G.; Wang, X.; Ren, J.; Huang, W.; Xu, H. The accumulation and localization of chalcone synthase in grapevine (Vitis vinifera L.) (2016), Plant Physiol. Biochem., 106, 165-176 .
[Pandith 2019] Pandith, S.A.; Ramazan, S.; Khan, M.I.; Reshi, Z.A.; Shah, M.A. Chalcone synthases (CHSs) the symbolic type III polyketide synthases (2019), Planta, 251, 15 .
[Wani 2017] Wani, T.A.; Pandith, S.A.; Gupta, A.P.; Chandra, S.; Sharma, N.; Lattoo, S.K. Molecular and functional characterization of two isoforms of chalcone synthase and their expression analysis in relation to flavonoid constituents in Grewia asiatica L. (2017), PLoS ONE, 12, e0179155 .
[Kaur 2020] Kaur, R.; Aslam, L.; Kapoor, N.; Mahajan, R. Identification and comparative expression analysis of chalcone synthase, flavanone 3-hydroxylase and dihydroflavonol 4-reductase genes in wild pomegranate (Punica granatum L.) organs (2020), Rev. Bras. Bot., 43, 883-896 .
[Waki 2024] Waki, T.; Imaizumi, R.; Uno, K.; Doi, Y.; Tsunashima, M.; Yamada, S.; Mameda, R.; Nakata, S.; Yanai, T.; Takeshita, K.; Sakai, N.; Kataoka, K.; Yamamoto, M.; Takahashi, S.; Nakayama, T.; Yamashita, S. Structural insights into catalytic promiscuity of chalcone synthase from Glycine max (L.) Merr. Coenzyme A-induced alteration of product specificity (2024), Biochem. Biophys. Res. Commun., 718, 150080.
[Park 2020] Park, H.L.; Yoo, Y.; Bhoo, S.H.; Lee, T.H.; Lee, S.W.; Cho, M.H. Two chalcone synthase isozymes participate redundantly in UV-induced sakuranetin synthesis in rice (2020), Int. J. Mol. Sci., 21, 3777.
[Lewis 2024] Lewis, J.A.; Jacobo, E.P.; Palmer, N.; Vermerris, W.; Sattler, S.E.; Brozik, J.A.; Sarath, G.; Kang, C. Structural and interactional analysis of the flavonoid pathway proteins chalcone synthase, chalcone isomerase and chalcone isomerase-like protein (2024), Int. J. Mol. Sci., 25, 5651.